pathway: Carbohydrates

ModelSEED model template for Gram-positive bacteria, version 7. Each reaction is followed by the functional roles that bring it into a model.

NADH + H2O2 + H+ => 2 H2O + NAD (rxn00066; conditional)
  requires: NADH peroxidase (EC 1.11.1.1) OR (Alkyl hydroperoxide reductase protein F AND Alkyl hydroperoxide reductase protein F (EC 1.6.4.-) AND Alkyl hydroperoxide reductase protein C (EC 1.11.1.15))
NAD + D-glucitol 6-phosphate <=> NADH + H+ + D-fructose-6-phosphate (rxn00546; conditional)
  requires: Mannitol-1-phosphate 5-dehydrogenase (EC 1.1.1.17)
PPi + D-fructose-6-phosphate <=> Phosphate + H+ + D-fructose-1,6-bisphosphate (rxn00551; conditional)
  requires: Pyrophosphate--fructose 6-phosphate 1-phosphotransferase, beta subunit (EC 2.7.1.90) OR Pyrophosphate--fructose 6-phosphate 1-phosphotransferase, alpha subunit (EC 2.7.1.90)
ATP + CoA + Propionate => PPi + AMP + H+ + Propionyl-CoA (rxn00674; conditional)
  requires: Propionate--CoA ligase (EC 6.2.1.17)
Phosphoenolpyruvate + Glycerone => Pyruvate + Glycerone-phosphate (rxn00745; conditional)
  requires: DHA-specific phosphocarrier protein HPr AND Phosphoenolpyruvate-dihydroxyacetone phosphotransferase (EC 2.7.1.121), dihydroxyacetone binding subunit DhaK AND DHA-specific EI component AND Phosphotransferase system, phosphocarrier protein HPr AND DHA-specific IIA component AND Phosphoenolpyruvate-dihydroxyacetone phosphotransferase (EC 2.7.1.121), ADP-binding subunit DhaL AND Phosphoenolpyruvate-dihydroxyacetone phosphotransferase (EC 2.7.1.121), subunit DhaM
Pyruvate + H+ => CO2 + Acetaldehyde (rxn00168; conditional)
  requires: Pyruvate decarboxylase (EC 4.1.1.1)
NAD + CoA + ACTN <=> NADH + Acetyl-CoA + H+ + Acetaldehyde (rxn09953; conditional)
  requires: Acetoin dehydrogenase E1 component beta-subunit (EC 1.2.4.-) AND Acetoin dehydrogenase E1 component alpha-subunit (EC 1.2.4.-) AND Acetoin dehydrogenase E1 component beta-subunit (EC 2.3.1.190) AND Acetoin dehydrogenase E1 component alpha-subunit (EC 2.3.1.190)
H2O + 1,3-Bisphospho-D-glycerate => Phosphate + H+ + 3-Phosphoglycerate (rxn01103; conditional)
  requires: Acylphosphate phosphohydrolase (EC 3.6.1.7), putative OR Acylphosphate phosphohydrolase (EC 3.6.1.7)
NAD + Dihydrolipoamide <=> NADH + H+ + Lipoamide (rxn01241; conditional)
  requires: Dihydrolipoamide dehydrogenase of branched-chain alpha-keto acid dehydrogenase (EC 1.8.1.4) OR Dihydrolipoamide dehydrogenase (EC 1.8.1.4) OR Dihydrolipoamide dehydrogenase of 2-oxoglutarate dehydrogenase (EC 1.8.1.4) OR Dihydrolipoamide dehydrogenase of pyruvate dehydrogenase complex (EC 1.8.1.4) OR Dihydrolipoamide dehydrogenase of acetoin dehydrogenase (EC 1.8.1.4) OR Putative Dihydrolipoamide dehydrogenase (EC 1.8.1.4)
H2O + Brachiose => 2 D-Glucose (rxn01259; conditional)
  requires: Oligo-1,6-glucosidase (EC 3.2.1.10)
D-Glucose <=> D-Fructose (rxn00223; conditional)
  requires: Xylose isomerase (EC 5.3.1.5)
ATP + D-Fructose => ADP + H+ + D-fructose-6-phosphate (rxn00547; conditional)
  requires: Fructokinase (EC 2.7.1.4)
NAD + 3-Hydroxyisobutyrate <=> NADH + H+ + 3-Oxo-2-methylpropanoate (rxn01480; conditional)
  requires: 3-hydroxyisobutyrate dehydrogenase (EC 1.1.1.31)
NADP + 1,2-Propanediol <=> NADPH + H+ + Lactaldehyde (rxn01879; conditional)
  requires: Putative iron-containing NADPH-dependent propanol dehydrogenase
O2 + 2 Isobutyryl-CoA => 2 H2O + 2 Methacrylyl-CoA (rxn01923; conditional)
  requires: Butyryl-CoA dehydrogenase (EC 1.3.99.2)
H+ + ALCTT => CO2 + ACTN (rxn02113; conditional)
O2 + 2 2-Methylbutyryl-CoA => 2 H2O + 2 Tiglyl-CoA (rxn02268; conditional)
  requires: Acyl-CoA dehydrogenase, short-chain specific (EC 1.3.99.2) OR Butyryl-CoA dehydrogenase (EC 1.3.99.2)
NAD + (S,S)-2,3-Butanediol <=> NADH + H+ + (S)-Acetoin (rxn02632; conditional)
  requires: 2,3-butanediol dehydrogenase, R-alcohol forming, (R)- and (S)-acetoin-specific (EC 1.1.1.4) OR 2,3-butanediol dehydrogenase, S-alcohol forming, (S)-acetoin-specific (EC 1.1.1.76)
ATP + DKH => ADP + H+ + DKHP (rxn03932; conditional)
  requires: 5-deoxy-glucuronate isomerase (EC 5.3.1.-) OR 5-keto-2-deoxygluconokinase (EC 2.7.1.92)
NAD + L-Idonate <=> NADH + H+ + 5-Dehydrogluconate (rxn03953; conditional)
  requires: L-idonate 5-dehydrogenase (EC 1.1.1.264)
NADP + L-Idonate <=> NADPH + H+ + 5-Dehydrogluconate (rxn03954; conditional)
  requires: L-idonate 5-dehydrogenase (EC 1.1.1.264)
NADP + GLCN <=> NADPH + H+ + 5-Dehydrogluconate (rxn01278; conditional)
  requires: 5-keto-D-gluconate 5-reductase (EC 1.1.1.69)
Phosphoenolpyruvate [cytosol] + N-Acetyl-D-glucosamine [extracellular] <=> Pyruvate [cytosol] + N-Acetyl-D-glucosamine 6-phosphate [cytosol] (rxn05485; conditional)
  requires: Phosphoenolpyruvate-protein phosphotransferase of PTS system (EC 2.7.3.9) AND Phosphocarrier protein of PTS system AND PTS system, N-acetylglucosamine-specific IIB component (EC 2.7.1.69) AND PTS system, N-acetylglucosamine-specific IIC component (EC 2.7.1.69)
Phosphoenolpyruvate [cytosol] + Dulcose [extracellular] <=> Pyruvate [cytosol] + Galactitol 1-phosphate [cytosol] (rxn05567; conditional)
  requires: Phosphoenolpyruvate-protein phosphotransferase of PTS system (EC 2.7.3.9) AND PTS system, galactitol-specific IIA component (EC 2.7.1.69) AND PTS system, galactitol-specific IIB component (EC 2.7.1.69) AND PTS system, galactitol-specific IIC component (EC 2.7.1.69) AND Phosphocarrier protein of PTS system AND PTS system, galactitol-specific IIC component AND PTS system, galactitol-specific IIA component (EC 2.7.1.200) AND PTS system, galactitol-specific IIB component (EC 2.7.1.200) AND galactitol PTS, EIIB( EC:2.7.1.69 )
TPP + ALCTT <=> Pyruvate + 2-Hydroxyethyl-ThPP (rxn02185; conditional)
2-Oxobutyrate + 2-Hydroxyethyl-ThPP <=> TPP + 2-Aceto-2-hydroxybutanoate (rxn03194; conditional)
Phosphoenolpyruvate [cytosol] + Ursin [extracellular] => Pyruvate [cytosol] + Arbutin-6P [cytosol] (rxn05501; conditional)
  requires: PTS system, beta-glucoside-specific IIB component (EC 2.7.1.69) AND PTS system, beta-glucoside-specific IIC component (EC 2.7.1.69) AND Phosphocarrier protein of PTS system AND Phosphoenolpyruvate-protein phosphotransferase of PTS system (EC 2.7.3.9) AND PTS system, beta-glucoside-specific IIA component (EC 2.7.1.69) AND PTS system, arbutin-, cellobiose-, and salicin-specific IIBC component (EC 2.7.1.69) AND PTS system, arbutin-, cellobiose-, and salicin-specific IIC component AND PTS system, arbutin-, cellobiose-, and salicin-specific IIB component AND PTS system, arbutin-like IIBC component
Phosphoenolpyruvate [cytosol] + CELB [extracellular] <=> Pyruvate [cytosol] + cellobiose 6-phoshate [cytosol] (rxn05518; conditional)
  requires: PTS system, cellobiose-specific IIC component (EC 2.7.1.69) AND PTS system, cellobiose-specific IIA component (EC 2.7.1.69) AND PTS system, arbutin-, cellobiose-, and salicin-specific IIBC component (EC 2.7.1.69) AND PTS system, arbutin-, cellobiose-, and salicin-specific IIC component AND PTS system, lactose/cellobiose-specific IIB component AND PTS system, lichenan-, cellobiose-specific IIA component (EC 2.7.1.69) AND PTS system, lichenan-, cellobiose-specific IIB component AND PTS system, arbutin-, cellobiose-, and salicin-specific IIB component AND PTS system, cellobiose-specific IIC component AND PTS system, lactose/cellobiose specific IIB subunit AND PTS system, cellobiose-specific IIB component (EC 2.7.1.69) AND PTS system, cellobiose-specific IIB component (EC 2.7.1.205) AND PTS system, cellobiose-specific IIA component (EC 2.7.1.205)
H2O + cellobiose 6-phoshate => D-Glucose + D-glucose-6-phosphate (rxn00608; conditional)
  requires: 6-phospho-beta-glucosidase (EC 3.2.1.86)
NADP + D-glucose-6-phosphate => NADPH + H+ + 6-phospho-D-glucono-1-5-lactone (rxn00604; conditional)
  requires: Glucose-6-phosphate 1-dehydrogenase (EC 1.1.1.49)
Formate [extracellular] + H+ [extracellular] <=> Formate [cytosol] + H+ [cytosol] (rxn05559; universal)
  requires: formate/nitrite transporter family protein OR Formate efflux transporter (TC 2.A.44 family) OR Formate efflux transporter FocA
Phosphoenolpyruvate [cytosol] + Salicin [extracellular] => Pyruvate [cytosol] + Salicin-6P [cytosol] (rxn05647; conditional)
  requires: PTS system, beta-glucoside-specific IIB component (EC 2.7.1.69) AND PTS system, beta-glucoside-specific IIC component (EC 2.7.1.69) AND Phosphocarrier protein of PTS system AND Phosphoenolpyruvate-protein phosphotransferase of PTS system (EC 2.7.3.9) AND PTS system, beta-glucoside-specific IIA component (EC 2.7.1.69) AND PTS system, arbutin-, cellobiose-, and salicin-specific IIBC component (EC 2.7.1.69) AND PTS system, arbutin-, cellobiose-, and salicin-specific IIC component AND PTS system, arbutin-, cellobiose-, and salicin-specific IIB component
NADH + H+ + (2E)-Hexadecenoyl-CoA => NAD + Palmitoyl-CoA (rxn05732; conditional)
  requires: Acyl-CoA dehydrogenase, short-chain specific (EC 1.3.99.2)
H2O + NAD + Aminoacetaldehyde => NADH + Glycine + 2 H+ (rxn05735; conditional)
  requires: Aldehyde dehydrogenase (EC 1.2.1.3)
CO2 + H+ + Succinyl-CoA + Reducedferredoxin => CoA + 2-Oxoglutarate + Oxidizedferredoxin (rxn05939; conditional)
2-Oxoglutarate [extracellular] + H+ [extracellular] <=> 2-Oxoglutarate [cytosol] + H+ [cytosol] (rxn05493; conditional)
  requires: 2-oxoglutarate/malate translocator OR Alpha-ketoglutarate permease OR alpha-ketoglutarate transporter, MFS superfamily OR alpha-ketoglutarate permease, putative
NADH + H+ + Ubiquinone-8 => NAD + Ubiquinol-8 (rxn08975; conditional)
  requires: NADH dehydrogenase (EC 1.6.99.3) OR NADH dehydrogenase, subunit 5 OR Quinone oxidoreductase (EC 1.6.5.5) OR putative quinone oxidoreductase( EC:1.6.5.5 ) OR quinone oxidoreductase ( NADPH:quinone reductase) (EC 1.1.1.-) OR quinone oxidoreductase OR Putative oxidoreductase SMc00968 OR Probable NADPH quinone oxidoreductase FadB4 OR Putative oxidoreductase YncB OR NADPH:quinone reductase
NADH + H+ + 2-Demethylmenaquinone 8 => NAD + 2-Demethylmenaquinol 8 (rxn08976; conditional)
  requires: NADH dehydrogenase (EC 1.6.99.3) OR NADH dehydrogenase, subunit 5
Glycerol-3-phosphate + 2-Demethylmenaquinone 8 => Glycerone-phosphate + 2-Demethylmenaquinol 8 (rxn08558; conditional)
  requires: Aerobic glycerol-3-phosphate dehydrogenase (EC 1.1.5.3) OR (Anaerobic glycerol-3-phosphate dehydrogenase subunit A (EC 1.1.5.3) AND Anaerobic glycerol-3-phosphate dehydrogenase subunit B (EC 1.1.5.3))
Glycerol-3-phosphate + Menaquinone 8 => Glycerone-phosphate + Menaquinol 8 (rxn08557; conditional)
  requires: Aerobic glycerol-3-phosphate dehydrogenase (EC 1.1.5.3) OR (Anaerobic glycerol-3-phosphate dehydrogenase subunit A (EC 1.1.5.3) AND Anaerobic glycerol-3-phosphate dehydrogenase subunit B (EC 1.1.5.3))
Glycolate + Menaquinone 8 => Glyoxalate + Menaquinol 8 (rxn08656; conditional)
  requires: Glycolate dehydrogenase (EC 1.1.99.14), subunit GlcD AND Glycolate dehydrogenase (EC 1.1.99.14), FAD-binding subunit GlcE AND Glycolate dehydrogenase (EC 1.1.99.14), iron-sulfur subunit GlcF
H+ [extracellular] + Glycolate [extracellular] <=> H+ [cytosol] + Glycolate [cytosol] (rxn05470; conditional)
  requires: Glycolate permease
Glycolate + Ubiquinone-8 => Glyoxalate + Ubiquinol-8 (rxn08655; conditional)
  requires: Glycolate dehydrogenase (EC 1.1.99.14), subunit GlcD AND Glycolate dehydrogenase (EC 1.1.99.14), FAD-binding subunit GlcE AND Glycolate dehydrogenase (EC 1.1.99.14), iron-sulfur subunit GlcF
H2O + NAD + Glyoxalate <=> NADH + 2 H+ + Oxalate (rxn05734; conditional)
  requires: Aldehyde dehydrogenase (EC 1.2.1.3)
H2O + alpha-Methyl-D-glucoside <=> D-Glucose + Methanol (rxn09978; conditional)
  requires: Beta-glucosidase (EC 3.2.1.21)
H2O [cytosol] + ATP [cytosol] + D-Glucose [extracellular] => ADP [cytosol] + Phosphate [cytosol] + D-Glucose [cytosol] + H+ [cytosol] (rxn05147; conditional)
  requires: (Multiple sugar ABC transporter, substrate-binding protein AND Multiple sugar ABC transporter, membrane-spanning permease protein MsmG AND Multiple sugar ABC transporter, membrane-spanning permease protein MsmF AND ABC transport protein, ATP-binding component AND ABC sugar transporter, periplasmic ligand binding protein AND ABC sugar transporter, ATP-binding subunit AND ABC sugar transporter, ATP-binding component AND Multiple sugar ABC transporter, ATP-binding protein) OR (Glucose ABC transporter, ATP-binding subunit (EC 3.6.3.-) AND Glucose ABC transporter, substrate-binding component AND Glucose ABC transporter, ATP-binding component AND Glucose ABC transporter, permease component AND Glucose ABC transporter, substrate-binding protein)
Maltose + Amylotriose <=> D-Glucose + Maltotetraose (rxn08126; conditional)
  requires: 4-alpha-glucanotransferase (amylomaltase) (EC 2.4.1.25) OR 4-alpha-glucanotransferase (EC 2.4.1.25) OR 4-alpha-glucanotransferase MgtA (EC 2.4.1.25)
Maltose + Maltotetraose <=> D-Glucose + Maltopentaose (rxn08127; conditional)
  requires: 4-alpha-glucanotransferase (amylomaltase) (EC 2.4.1.25) OR 4-alpha-glucanotransferase (EC 2.4.1.25) OR 4-alpha-glucanotransferase MgtA (EC 2.4.1.25)
Maltose + Maltopentaose <=> D-Glucose + Maltohexaose (rxn08128; conditional)
  requires: 4-alpha-glucanotransferase (amylomaltase) (EC 2.4.1.25) OR 4-alpha-glucanotransferase (EC 2.4.1.25) OR 4-alpha-glucanotransferase MgtA (EC 2.4.1.25)
Maltose + Maltohexaose <=> D-Glucose + Maltoheptaose (rxn08129; conditional)
  requires: 4-alpha-glucanotransferase (amylomaltase) (EC 2.4.1.25)
H2O + Maltoheptaose <=> D-Glucose + Maltohexaose (rxn08936; conditional)
  requires: Oligo-1,6-glucosidase (EC 3.2.1.10)
H2O + Maltohexaose <=> D-Glucose + Maltopentaose (rxn08935; conditional)
  requires: Maltodextrin glucosidase (EC 3.2.1.20)
H2O + Maltopentaose <=> D-Glucose + Maltotetraose (rxn08934; conditional)
  requires: Maltodextrin glucosidase (EC 3.2.1.20)
H2O + Maltotetraose <=> D-Glucose + Amylotriose (rxn08933; conditional)
  requires: Oligo-1,6-glucosidase (EC 3.2.1.10)
H2O [cytosol] + ATP [cytosol] + Amylotriose [extracellular] => ADP [cytosol] + Phosphate [cytosol] + H+ [cytosol] + Amylotriose [cytosol] (rxn05608; conditional)
  requires: Maltoporin (maltose/maltodextrin high-affinity receptor, phage lambda receptor protein) AND Maltose/maltodextrin ABC transporter, substrate binding periplasmic protein MalE AND Maltose/maltodextrin ABC transporter, permease protein MalF AND Maltose/maltodextrin ABC transporter, permease protein MalG AND Maltose/maltodextrin transport ATP-binding protein MalK (EC 3.6.3.19)
H2O + Amylotriose <=> D-Glucose + Maltose (rxn05746; conditional)
  requires: Maltodextrin glucosidase (EC 3.2.1.20)
H2O [cytosol] + ATP [cytosol] + Maltose [extracellular] => ADP [cytosol] + Phosphate [cytosol] + H+ [cytosol] + Maltose [cytosol] (rxn05170; conditional)
  requires: (Maltose/maltodextrin ABC transporter, permease protein MalF AND Maltose/maltodextrin ABC transporter, permease protein MalG AND Maltoporin (maltose/maltodextrin high-affinity receptor, phage lambda receptor protein) AND Maltose/maltodextrin transport ATP-binding protein MalK (EC 3.6.3.19) AND Maltose/maltodextrin ABC transporter 2, permease protein MalF2 AND Maltose/maltodextrin ABC transporter, substrate binding periplasmic protein MalE AND Maltose/maltodextrin ABC transporter 2, permease protein MalG2 AND Maltose/maltodextrin transport ATP-binding protein MalK (EC 3.6.3.19); Multiple sugar ABC transporter, ATP-binding protein AND Maltose/maltodextrin ABC transporter 2, substrate binding periplasmic protein MalE2) OR Trehalose/maltose ABC transporter, substrate binding periplasmic protein OR (Maltodextrin ABC transporter, substrate-binding protein MdxE AND Maltodextrin ABC transporter, permease protein MdxG AND Maltodextrin ABC transporter, permease protein MdxF) OR (Multiple sugar ABC transporter, ATP-binding protein AND ABC transporter, permease protein 2 (cluster 1, maltose/g3p/polyamine/iron) AND Multiple sugar ABC transporter, membrane-spanning permease protein MsmG AND Multiple sugar ABC transporter, substrate-binding protein AND ABC transporter, permease protein 1 (cluster 1, maltose/g3p/polyamine/iron) AND Multiple sugar ABC transporter, membrane-spanning permease protein MsmF)
H2O + beta-Methylglucoside <=> D-Glucose + Methanol (rxn09979; conditional)
  requires: Beta-glucosidase (EC 3.2.1.21)
5 H2O + Dextrin => 6 D-Glucose (rxn09989; conditional)
  requires: Oligo-1,6-glucosidase (EC 3.2.1.10)
NADH + H+ + (2E)-Hexenoyl-CoA => NAD + Hexanoyl-CoA (rxn10010; conditional)
  requires: Acyl-CoA dehydrogenase, short-chain specific (EC 1.3.99.2)
NADH + H+ + (2E)-Octenoyl-CoA => NAD + Octanoyl-CoA (rxn10011; conditional)
  requires: Acyl-CoA dehydrogenase, short-chain specific (EC 1.3.99.2)
NADH + H+ + (2E)-Decenoyl-CoA => NAD + Decanoyl-CoA (rxn10012; conditional)
  requires: Acyl-CoA dehydrogenase, short-chain specific (EC 1.3.99.2)
NADH + H+ + (2E)-Dodecenoyl-CoA => NAD + Lauroyl-CoA (rxn10013; conditional)
  requires: Acyl-CoA dehydrogenase, short-chain specific (EC 1.3.99.2)
NADH + H+ + (2E)-Tetradecenoyl-CoA => NAD + Myristoyl-CoA (rxn10014; conditional)
  requires: Acyl-CoA dehydrogenase, short-chain specific (EC 1.3.99.2)
Succinate [extracellular] + 3 H+ [extracellular] <=> Succinate [cytosol] + 3 H+ [cytosol] (rxn10157; conditional)
  requires: (C4-dicarboxylate transporter DcuB AND C4-dicarboxylate transporter DcuA) OR (Anaerobic C4-dicarboxylate transporter DcuB AND Anaerobic C4-dicarboxylate transporter DcuA)
Phosphoenolpyruvate [cytosol] + LACT [extracellular] => Pyruvate [cytosol] + Lactose-6-phosphate [cytosol] (rxn10865; conditional)
  requires: PTS system, lactose-specific IIA component (EC 2.7.1.69) AND PTS system, lactose/cellobiose-specific IIB component AND PTS system, lactose-specific IIB component (EC 2.7.1.69) AND PTS system, lactose-specific IIA component (EC 2.7.1.207) AND PTS system, lactose-specific IIC component (EC 2.7.1.69) AND PTS system, lactose-specific IIB component (EC 2.7.1.207) AND PTS system, lactose/cellobiose specific IIB subunit AND PTS system, lactose-specific IIC component
Ubiquinone-8 + tricarballylate <=> cis-Aconitate + Ubiquinol-8 (rxn12500; conditional)
  requires: TcuA: flavoprotein used to oxidize tricarballylate to cis-aconitate AND TcuB: works with TcuA to oxidize tricarballylate to cis-aconitate
H2O + Glucose-1-phosphate => Phosphate + D-Glucose (rxn00221; conditional)
  requires: Glucose-1-phosphatase (EC 3.1.3.10) OR alpha-D-glucose 1-phosphate phosphatase YihX (EC 3.1.3.10) OR methylphosphothioglycerate phosphatase (EC 3.1.3.14) OR Glucose-1-phosphatase precursor (EC 3.1.3.10)
Citrate => Acetate + Oxaloacetate (rxn00265; conditional)
  requires: (Citrate lyase beta chain (EC 4.1.3.6) AND Citrate lyase alpha chain (EC 4.1.3.6) AND Citrate lyase gamma chain, acyl carrier protein (EC 4.1.3.6)) OR Citrate lyase gamma chain, acyl carrier protein
L-Malate + Menaquinone 8 => Oxaloacetate + Menaquinol 8 (rxn08901; conditional)
  requires: Malate:quinone oxidoreductase (EC 1.1.5.4)
NADH + H+ + Menaquinone 8 => NAD + Menaquinol 8 (rxn08971; conditional)
  requires: NADH dehydrogenase (EC 1.6.99.3) OR NADH dehydrogenase, subunit 5
UDP-glucose + D-glucose-6-phosphate <=> UDP + Trehalose 6-phosphate (rxn00605; conditional)
  requires: Alpha,alpha-trehalose-phosphate synthase [UDP-forming] (EC 2.4.1.15) OR Trehalose-6-phosphate synthase (EC 2.4.1.15)
Phosphate + Trehalose 6-phosphate <=> D-glucose-6-phosphate + beta-D-Glucose 1-phosphate (rxn04020; conditional)
  requires: Trehalose 6-phosphate phosphorylase (EC 2.4.1.216)
Inositol 1-phosphate <=> D-glucose-6-phosphate (rxn00609; conditional)
  requires: Inositol-1-phosphate synthase (EC 5.5.1.4)
Glycerol => H2O + Lactaldehyde (rxn00769; conditional)
H2O [cytosol] + ATP [cytosol] + Glycerol-3-phosphate [extracellular] => ADP [cytosol] + Phosphate [cytosol] + H+ [cytosol] + Glycerol-3-phosphate [cytosol] (rxn05158; conditional)
  requires: Glycerol-3-phosphate ABC transporter, permease protein UgpE (TC 3.A.1.1.3) AND SN-glycerol-3-phosphate transport system permease protein UgpA (TC 3.A.1.1.3) AND SN-glycerol-3-phosphate transport ATP-binding protein UgpC (TC 3.A.1.1.3) AND Glycerol-3-phosphate ABC transporter, substrate-binding protein GlpV AND SN-glycerol-3-phosphate transport system permease protein UgpE (TC 3.A.1.1.3) AND Glycerol-3-phosphate ABC transporter, permease protein GlpP AND Glycerol-3-phosphate ABC transporter, ATP-binding protein GlpT AND Glycerol-3-phosphate ABC transporter, ATP-binding protein GlpS AND Glycerol-3-phosphate ABC transporter, permease protein GlpQ AND Glycerol-3-phosphate ABC transporter, periplasmic glycerol-3-phosphate-binding protein (TC 3.A.1.1.3) AND Glycerol-3-phosphate ABC transporter, substrate-binding protein UgpB AND Glycerol-3-phosphate ABC transporter, permease protein UgpA (TC 3.A.1.1.3) AND Glycerol-3-phosphate ABC transporter, ATP-binding protein UgpC (TC 3.A.1.1.3)
H+ [extracellular] + Glycerol-3-phosphate [extracellular] <=> H+ [cytosol] + Glycerol-3-phosphate [cytosol] (rxn05578; conditional)
  requires: Glycerol-3-phosphate transporter
Glycerol-3-phosphate + Ubiquinone-8 => Glycerone-phosphate + Ubiquinol-8 (rxn08556; conditional)
  requires: Anaerobic glycerol-3-phosphate dehydrogenase subunit B (EC 1.1.5.3) AND Anaerobic glycerol-3-phosphate dehydrogenase subunit A (EC 1.1.5.3) AND Aerobic glycerol-3-phosphate dehydrogenase (EC 1.1.5.3) AND Anaerobic glycerol-3-phosphate dehydrogenase subunit C (EC 1.1.5.3)
H2O [cytosol] + ATP [cytosol] + D-Ribose [extracellular] => ADP [cytosol] + Phosphate [cytosol] + H+ [cytosol] + D-Ribose [cytosol] (rxn05160; conditional)
  requires: Putative ribose uptake protein RbsU, GRP transporter family (TC 2.A.7.5) AND Ribose ABC transporter, permease protein RbsC (TC 3.A.1.2.1) AND Ribose ABC transport system, high affinity permease RbsD (TC 3.A.1.2.1) AND Ribose ABC transport system, permease protein RbsC (TC 3.A.1.2.1) AND Ribose ABC transport system, periplasmic ribose-binding protein RbsB (TC 3.A.1.2.1) AND Ribose ABC transporter, substrate-binding protein RbsB (TC 3.A.1.2.1) AND Ribose ABC transporter, ATP-binding protein RbsA (TC 3.A.1.2.1) AND D-ribose pyranase (EC 5.4.99.62) AND Ribose ABC transport system, ATP-binding protein RbsA (TC 3.A.1.2.1)
H2O [cytosol] + ATP [cytosol] + D-Ribose [cytosol] => ADP [cytosol] + Phosphate [cytosol] + H+ [cytosol] + D-Ribose [extracellular] (rxn05644; conditional)
  requires: Ribose ABC transport system, ATP-binding protein RbsA (TC 3.A.1.2.1) AND Ribose ABC transport system, periplasmic ribose-binding protein RbsB (TC 3.A.1.2.1) AND Ribose ABC transport system, permease protein RbsC (TC 3.A.1.2.1) AND Ribose ABC transport system, high affinity permease RbsD (TC 3.A.1.2.1)
H+ [extracellular] + Cytidine [extracellular] <=> H+ [cytosol] + Cytidine [cytosol] (rxn05198; conditional)
  requires: Nucleoside permease NupC OR Nucleoside permease nupG OR Nucleoside:H+ symporter:Major facilitator superfamily MFS_1 OR Nucleoside:H+ symporter:Major facilitator superfamily OR nucleoside:H+ symporter
H+ [extracellular] + Uridine [extracellular] <=> H+ [cytosol] + Uridine [cytosol] (rxn05199; conditional)
  requires: Nucleoside permease NupC OR Nucleoside permease nupG OR Nucleoside:H+ symporter:Major facilitator superfamily MFS_1 OR Nucleoside:H+ symporter:Major facilitator superfamily OR nucleoside:H+ symporter
H+ [extracellular] + Thymidine [extracellular] <=> H+ [cytosol] + Thymidine [cytosol] (rxn05200; conditional)
  requires: Nucleoside permease NupC OR Nucleoside permease nupG OR Nucleoside:H+ symporter:Major facilitator superfamily MFS_1 OR Nucleoside:H+ symporter:Major facilitator superfamily OR nucleoside:H+ symporter
H+ [extracellular] + Deoxycytidine [extracellular] <=> H+ [cytosol] + Deoxycytidine [cytosol] (rxn05205; conditional)
  requires: Nucleoside permease NupC OR Nucleoside permease nupG OR Na+ dependent nucleoside transporter NupC
L-Malate [extracellular] + Na+ [extracellular] <=> L-Malate [cytosol] + Na+ [cytosol] (rxn05207; conditional)
  requires: Malate Na(+) symporter OR 2-oxoglutarate/malate translocator
H+ [cytosol] + L-Malate [cytosol] + D-Lactate [extracellular] + Na+ [extracellular] <=> H+ [extracellular] + L-Malate [extracellular] + D-Lactate [cytosol] + Na+ [cytosol] (rxn05208; conditional)
  requires: Malate Na(+) symporter
2 H+ [extracellular] + L-Malate [extracellular] + L-Lactate [cytosol] + Na+ [cytosol] <=> 2 H+ [cytosol] + L-Malate [cytosol] + L-Lactate [extracellular] + Na+ [extracellular] (rxn05604; conditional)
  requires: Malate Na(+) symporter
H+ [extracellular] + L-Lactate [extracellular] <=> H+ [cytosol] + L-Lactate [cytosol] (rxn05602; conditional)
  requires: L-lactate permease
Ca2+ [extracellular] + H+ [extracellular] + Citrate [extracellular] <=> Ca2+ [cytosol] + H+ [cytosol] + Citrate [cytosol] (rxn05213; conditional)
  requires: Ca(2+) Citrate symporter (TC 2.A.11.1.2)
H+ [extracellular] + Citrate [extracellular] + Mg [extracellular] <=> H+ [cytosol] + Citrate [cytosol] + Mg [cytosol] (rxn05214; conditional)
  requires: Mg(2+) Citrate transporter (TC 2.A.11.1.1)
H+ [extracellular] + Mg [extracellular] + Isocitrate [extracellular] <=> H+ [cytosol] + Mg [cytosol] + Isocitrate [cytosol] (rxn05589; conditional)
  requires: Mg(2+) Citrate transporter (TC 2.A.11.1.1)
H+ [extracellular] + Inosine [extracellular] <=> H+ [cytosol] + Inosine [cytosol] (rxn05316; conditional)
  requires: Nucleoside permease NupC OR Nucleoside permease nupG OR Nucleoside:H+ symporter:Major facilitator superfamily MFS_1 OR Nucleoside:H+ symporter:Major facilitator superfamily OR nucleoside:H+ symporter
H+ [extracellular] + Deoxyadenosine [extracellular] <=> H+ [cytosol] + Deoxyadenosine [cytosol] (rxn05317; conditional)
  requires: Nucleoside permease nupG OR (Nucleoside permease nupG AND Nucleoside permease NupC) OR Nucleoside:H+ symporter:Major facilitator superfamily MFS_1 OR Nucleoside:H+ symporter:Major facilitator superfamily OR nucleoside:H+ symporter
H+ [extracellular] + Adenosine [extracellular] <=> H+ [cytosol] + Adenosine [cytosol] (rxn05318; conditional)
  requires: Nucleoside permease NupC OR Nucleoside permease nupG
H2O [cytosol] + ATP [cytosol] + Thyminose [extracellular] => ADP [cytosol] + Phosphate [cytosol] + H+ [cytosol] + Thyminose [cytosol] (rxn05549; conditional)
  requires: Ribose ABC transport system, ATP-binding protein RbsA (TC 3.A.1.2.1) AND Ribose ABC transport system, periplasmic ribose-binding protein RbsB (TC 3.A.1.2.1) AND Ribose ABC transport system, permease protein RbsC (TC 3.A.1.2.1) AND Ribose ABC transport system, high affinity permease RbsD (TC 3.A.1.2.1)
H+ [extracellular] + Aminoethanol [extracellular] <=> H+ [cytosol] + Aminoethanol [cytosol] (rxn05551; conditional)
  requires: Ethanolamine permease
2 Phosphate [cytosol] + D-glucose-6-phosphate [extracellular] <=> 2 Phosphate [extracellular] + D-glucose-6-phosphate [cytosol] (rxn05563; conditional)
  requires: Hexose phosphate transport protein UhpT
H2O + Arbutin-6P <=> D-glucose-6-phosphate + Quinol (rxn08025; conditional)
  requires: 6-phospho-beta-glucosidase (EC 3.2.1.86)
H+ [extracellular] + D-Mucic acid [extracellular] <=> H+ [cytosol] + D-Mucic acid [cytosol] (rxn05565; conditional)
  requires: D-glucarate permease OR D-galactarate permease
H+ [extracellular] + GLCN [extracellular] <=> H+ [cytosol] + GLCN [cytosol] (rxn05571; conditional)
  requires: L-idonate, D-gluconate, 5-keto-D-gluconate transporter OR High-affinity gluconate transporter GntT OR Gluconate permease, Bsu4004 homolog OR Gluconate permease
H+ [extracellular] + D-Glucarate [extracellular] <=> H+ [cytosol] + D-Glucarate [cytosol] (rxn05572; conditional)
  requires: D-glucarate permease OR D-glucarate transporter
Glycerol [cytosol] <=> Glycerol [extracellular] (rxn05581; conditional)
  requires: Glycerol uptake facilitator protein
H+ [extracellular] + L-Inositol [extracellular] <=> H+ [cytosol] + L-Inositol [cytosol] (rxn05593; conditional)
  requires: Major myo-inositol transporter IolT OR Minor myo-inositol transporter IolF
H+ [extracellular] + L-Malate [extracellular] <=> H+ [cytosol] + L-Malate [cytosol] (rxn05605; conditional)
  requires: Anaerobic C4-dicarboxylate transporter DcuB OR C4-dicarboxylate transport protein OR 2-oxoglutarate/malate translocator OR L-malate or citrate/H+ symporter CimH (TC 2.A.24.2.4) OR Anaerobic C4-dicarboxylate transporter DcuA
L-Malate + Ubiquinone-8 => Oxaloacetate + Ubiquinol-8 (rxn08900; conditional)
  requires: Malate:quinone oxidoreductase (EC 1.1.5.4)
H+ [extracellular] + Melibiose [extracellular] <=> H+ [cytosol] + Melibiose [cytosol] (rxn05612; conditional)
  requires: Melibiose carrier protein, Na+/melibiose symporter
H+ [extracellular] + L-Rhamnose [extracellular] <=> H+ [cytosol] + L-Rhamnose [cytosol] (rxn05646; conditional)
  requires: L-rhamnose-proton symporter
H+ [extracellular] + Sorbitol [extracellular] <=> H+ [cytosol] + Sorbitol [cytosol] (rxn05648; conditional)
  requires: Glucitol/sorbitol-specific transport protein gutA
H+ [extracellular] + 2-keto-3-deoxygluconate [extracellular] <=> H+ [cytosol] + 2-keto-3-deoxygluconate [cytosol] (rxn05681; conditional)
  requires: 2-keto-3-deoxygluconate permease (KDG permease)
Phosphate + Glycogen <=> Glucose-1-phosphate + glycogen(n-1) (rxn05740; conditional)
  requires: Glycogen phosphorylase (EC 2.4.1.1)
ADPglucose + glycogen(n-1) <=> ADP + Glycogen (rxn08615; conditional)
  requires: Glycogen synthase, ADP-glucose transglucosylase (EC 2.4.1.21)
Glycolate + 2-Demethylmenaquinone 8 => Glyoxalate + 2-Demethylmenaquinol 8 (rxn08657; conditional)
  requires: Glycolate dehydrogenase (EC 1.1.99.14), subunit GlcD AND Glycolate dehydrogenase (EC 1.1.99.14), FAD-binding subunit GlcE AND Glycolate dehydrogenase (EC 1.1.99.14), iron-sulfur subunit GlcF
D-Lactate + Ubiquinone-8 => Pyruvate + Ubiquinol-8 (rxn08783; conditional)
  requires: D-lactate dehydrogenase (EC 1.1.1.28)
Phosphate + Maltopentaose <=> Glucose-1-phosphate + Maltotetraose (rxn08941; conditional)
  requires: Maltodextrin phosphorylase (EC 2.4.1.1) OR Glycogen phosphorylase (EC 2.4.1.1)
Phosphate + Maltohexaose <=> Glucose-1-phosphate + Maltopentaose (rxn08942; conditional)
  requires: Maltodextrin phosphorylase (EC 2.4.1.1) OR Glycogen phosphorylase (EC 2.4.1.1)
Phosphate + Maltoheptaose <=> Glucose-1-phosphate + Maltohexaose (rxn08943; conditional)
  requires: Maltodextrin phosphorylase (EC 2.4.1.1)
D-Gulitol [extracellular] <=> D-Gulitol [cytosol] (rxn09661; conditional)
  requires: Glucitol/sorbitol-specific transport protein gutA
H2O + Salicin-6P => D-glucose-6-phosphate + Saligenin (rxn09992; conditional)
  requires: 6-phospho-beta-glucosidase (EC 3.2.1.86)
L-Aspartate [extracellular] + 3 H+ [extracellular] <=> L-Aspartate [cytosol] + 3 H+ [cytosol] (rxn10155; conditional)
  requires: (C4-dicarboxylate transporter DcuB AND C4-dicarboxylate transporter DcuA) OR Anaerobic C4-dicarboxylate transporter DcuB OR Anaerobic C4-dicarboxylate transporter DcuA
2 Phosphate [cytosol] + L-Fucose 1-phosphate [extracellular] <=> 2 Phosphate [extracellular] + L-Fucose 1-phosphate [cytosol] (rxn10188; conditional)
  requires: Hexose phosphate transport protein UhpT
H+ + Malonate => CO2 + Acetate (rxn12206; conditional)
  requires: Malonate decarboxylase beta subunit AND Malonate decarboxylase alpha subunit AND Malonate decarboxylase gamma subunit AND Phosphoribosyl-dephospho-CoA transferase (EC 2.7.7.-) AND Malonate decarboxylase delta subunit
Malonate [extracellular] + Na+ [extracellular] <=> Malonate [cytosol] + Na+ [cytosol] (rxn12432; conditional)
  requires: Malonate transporter, MadM subunit AND Malonate transporter, MadL subunit